Voltage-gated potassium channel subunit beta-2 (gene KCNAB2, UniProt Q13303, HMDBP10778, locus 1p36.3); also called K(+) channel subunit beta-2, Kv-beta-2, hKvbeta2

Organism: Homo sapiens
EC: 1.1.1.-
Location: Cytoplasm (Potential)
General function: Involved in oxidoreductase activity
Specific function: Accessory potassium channel protein which modulates the activity of the pore-forming alpha subunit. Alters functional properties of Kv1.4
Domains: Aldo_ket_red (PF00248)

Associated metabolites:
NADP; 4-Nitrobenzaldehyde; 9,10-Phenanthrenequinone

Gene Ontology:
Component: integral to membrane; cell part; intracellular part; cytoplasm; intrinsic to membrane; membrane part
Function: cation channel activity; transmembrane transporter activity; substrate-specific transmembrane transporter activity; ion transmembrane transporter activity; ion channel activity; potassium channel activity; voltage-gated potassium channel activity; transporter activity; oxidoreductase activity; catalytic activity
Process: ion transport; cation transport; transport; establishment of localization; transmembrane transport; oxidation reduction; monovalent inorganic cation transport; potassium ion transport; metabolic process

References:
PMID 14702039, PMID 15489334, PMID 15592455, PMID 16710414, PMID 19608861, PMID 19690332, PMID 7649300